Organism: Homo sapiens
Category: Drug Action

Compounds and other labels in the diagram:
Amodiaquine

Pathway: Amodiaquine Drug Metabolism Action Pathway (PW144729)